Organism: Mus musculus

Receptors in cell-cell communication lists:
1. Adgrg6 (Adhesion G protein-coupled receptor G6): listed by CellChatDB v2, ConnectomeDB2025; ADGRG signalling; cell-cell contact; inferred from the human pair; PMID 31462748, 27501152
2. Ncam1 (Neural cell adhesion molecule 1): listed by ConnectomeDB2025; PMID 11743735
3. Nrp1 (Neuropilin-1): listed by ConnectomeDB2025; inferred from the human pair; PMID 15695515

Ligand: Prnp
Protein name: Major prion protein